Organism: Arabidopsis thaliana
Source: PlantGSEA

Genes (18):
ARP7, AT3G50790, AT3G50800, AT5G28350, ATMYC1, CPC, CPL3, ETC1, GL2, KCS10, KIS, MYBL2, PyrD, RBR1, SCL8, SIM, TRY, TTG2

Confirmed and Unconfirmed target genes of transcription factor: GL1/GL3

Gene set: GL1/GL3_CONFIRMED_AND_UNCONFIRMED
Confirmed and Unconfirmed target genes of transcription factor: GL1/GL3 according to Yilmaz et al: AGRIS: the Arabidopsis Gene Regulatory Information Server, an update. Nucleic acids research 2011, 39(Database issue):D1118-1122
Authors: Xijin Ge
Collection: TF
